pyrin domain-containing protein 2
KEGG ortholog K20911
Symbol: PYDC2, POP2

## Pathways
  NOD-like receptor signaling pathway (map04621)

## Genes in model organisms
  Homo sapiens (human): PYDC2

## References
  Bedoya F et al. Pyrin-only protein 2 modulates NF-kappaB and disrupts ASC:CLR interactions. J Immunol 178:3837-45 (2007) doi:10.4049/jimmunol.178.6.3837
